Candidate Homo sapiens genes, from OCR of the figure and alias matching: HIF1A, SETD2, ARNT, EPAS1, CREB3, OSR1, HIF3A, EP300, CREBBP, EIF4E, OPN1LW, PAG1, PCBP4, VHL

Caption: Schematic representation of the HIF protein family members and the molecular mechanism of oxygen sensing via the HIF signaling pathway. (A) All HIF family proteins contain an N-terminal DNA-binding basic helix-loop-helix (bHLH) domain and two PAS dimerization regions. The α-subunits additionally contain an oxygen-dependent degradation (ODD) domain. While HIF-1α and HIF-2α have a C-terminal transactivation domain (TAD), HIF-3α has a leucine zipper. Alternative truncated versions of these proteins can also be expressed. (B) α subunits of the HIF complex are subject to oxygen-dependent ubiquitination and proteasomal degradation. In the presence of oxygen PHD family enzymes hydroxylate conserved Pro residues in the ODD, which directs HIF proteins to polyubiquitination by VHL. HIF-1α can also be additionally inhibited by asparagine hydroxylation by FIH-1 under normoxia. In contrast, under hypoxic conditions PHD and FIH-1 are inactive, leading to the stabilization and nuclear translocation of HIF-1α and HIF-2α proteins. In the nucleus they can bind the constitutively expressed HIF-1β subunit at the promoters of regulated genes via conserved hypoxia-responsive element (HRE) sequences. The complex can then recruit other transcriptional activators to drive the transcription of target genes.
Paper: From Vessels to Neurons—The Role of Hypoxia Pathway Proteins in Embryonic Neurogenesis. Barbara K. Stepien, et al. Cells. 2024 Apr;13(7):621. PMC11012138, F2
Pathway figure: From Vessels to Neurons—The Role of Hypoxia Pathway Proteins in Embryonic Neurogenesis
